A KEGG ortholog group

Pathways:
Vancomycin resistance (map01502)
Two-component system (map02020)

Modules:
Vancomycin resistance, D-Ala-D-Lac type (M00651)

Functional classification:
KEGG Orthology (KO) > Brite Hierarchies > Protein families: signaling and cellular processes > Antimicrobial resistance genes
Antimicrobial resistance genes > Gene sets > Vancomycin resistance modules > Vancomycin resistance, D-Ala-D-Lac type

The ortholog described above: vancomycin resistance protein VanW
KEGG ortholog K18346
Symbol: vanW

Genes in model organisms:
Pseudomonas aeruginosa PAO1: PA0749

Cross-references:
COG: COG2720

References:
Evers S and Courvalin P. Regulation of VanB-type vancomycin resistance gene expression by the VanS(B)-VanR (B) two-component regulatory system in Enterococcus faecalis V583. J Bacteriol 178:1302-9 (1996) PMID:8631706
Chancey ST et al. Acquired inducible antimicrobial resistance in Gram-positive bacteria. Future Microbiol 7:959-78 (2012) doi:10.2217/fmb.12.63
